Data on one enzyme class from the literature (BRENDA)

Natural substrates and products:
- 2-nitrobutanedioate -> fumarate + nitrite; Streptomyces cremeus, Streptomyces davaonensis, Streptomyces davaonensis JCM 4913 [Katsuyama 2018, Hagihara 2018]

Variants:
- D109N (the mutant loses the activity to produce nitrite almost completely); Streptomyces cremeus [Katsuyama 2018]
- D109V (the mutant loses the activity to produce nitrite almost completely); Streptomyces cremeus [Katsuyama 2018]
- H237A (the mutant loses the activity to produce nitrite completely); Streptomyces cremeus [Katsuyama 2018]
- K292A (the mutant loses the activity to produce nitrite completely); Streptomyces cremeus [Katsuyama 2018]
- N294A (the mutant loses the activity to produce nitrite almost completely); Streptomyces cremeus [Katsuyama 2018]
- N77A (the mutation slightly weakens the nitrite production compared to the wild type enzyme); Streptomyces cremeus [Katsuyama 2018]
- R325A (the mutant loses the activity to produce nitrite completely); Streptomyces cremeus [Katsuyama 2018]
- S286A (the mutant loses the activity to produce nitrite almost completely); Streptomyces cremeus [Katsuyama 2018]

Subunits:
- homotetramer; Streptomyces cremeus [Katsuyama 2018]

Molecular weight:
- 203000 Da (calculated from amino acid sequence); Streptomyces cremeus [Katsuyama 2018]
- 228500 Da (gel filtration with inline multiangle light scattering); Streptomyces cremeus [Katsuyama 2018]

Crystal structure:
- free enzyme and enzyme in complex with fumarate, using 0.1 M Tris/HCl pH 8.2-8.5 and 1.8-2.0 M ammonium sulfate; Streptomyces cremeus [Katsuyama 2018]

Cloning:
- expressed in Escherichia coli BL21(DE3) cells; Streptomyces cremeus [Katsuyama 2018]

Purification:
- His60 Ni Superflow resin column chromatography and Resource Q column chromatography; Streptomyces cremeus [Katsuyama 2018]

Enzyme: EC 4.3.99.5: nitrosuccinate lyase.
MetaCyc pathways: nitrite biosynthesis
Protein:
- Streptomyces davaonensis, Streptomyces davaonensis JCM 4913 [Hagihara 2018]
- creD (A0A0K2JL82); Streptomyces cremeus [Katsuyama 2018]
Names used:
- BN159_4421; Streptomyces davaonensis [Hagihara 2018]
- creD; Streptomyces cremeus, Streptomyces davaonensis [Katsuyama 2018, Hagihara 2018]

References:
[Katsuyama 2018] Katsuyama, Y.; Sato, Y.; Sugai, Y.; Higashiyama, Y.; Senda, M.; Senda, T.; Ohnishi, Y. Crystal structure of the nitrosuccinate lyase CreD in complex with fumarate provides insights into the catalytic mechanism for nitrous acid elimination (2018), FEBS J., 285, 1540-1555 .
[Hagihara 2018] Hagihara, R.; Katsuyama, Y.; Sugai, Y.; Onaka, H.; Ohnishi, Y. Novel desferrioxamine derivatives synthesized using the secondary metabolism-specific nitrous acid biosynthetic pathway in Streptomyces davawensis (2018), J. Antibiot., 71, 911-919 .